Target: BLOC1S1
Organism: Homo sapiens
Identifier: P78537
Protein name: Biogenesis of lysosome-related organelles complex 1 subunit 1

Regulation collected from pathway and interaction resources:
- MTA1 (Metastasis-associated protein MTA1) inhibits BLOC1S1 [HPRD, Lit-BM-17, Wang; PMID 12639951]
- AR (Androgen receptor) regulates transcription of BLOC1S1 [HTRIdb; PMID 20610535]
- STAT6 (Signal transducer and activator of transcription 6) regulates transcription of BLOC1S1 [PAZAR; PMID 21828071]
- Binding partners, no direction known: BLOC1S2 [HINT, HPRD, IntAct, Lit-BM-17, SPIKE; PMID 15102850, 22203680, 33961781, 17145710]; BLOC1S3 [HINT, HPRD, SPIKE; PMID 15102850, 22203680, 33961781, 17145710]; BLOC1S4 [HINT, HPRD, Lit-BM-17; PMID 15102850, 22203680, 33961781]; BLOC1S5 [HINT, HPRD; PMID 15102850, 22203680, 33961781]; BLOC1S6 [HINT, HPRD, HuRI, IntAct, Lit-BM-17, SPIKE; PMID 15102850, 22203680, 33961781, 25416956, 32296183, 17145710]; DTNBP1 [HINT, SPIKE; PMID 15102850, 22203680, 33961781, 17145710]; NOTCH1 [HPRD, NetPath; PMID 10747963]; PBX2 [HPRD, SPIKE; PMID 14667819, 17145710]; PTN [HPRD, SPIKE; PMID 16169070, 16713569]; SNAPIN [HINT, HPRD, HuRI, IntAct, Lit-BM-17, SPIKE; PMID 15102850, 22203680, 33961781, 32296183, 17145710]

Intercellular roles and location: ecm, intracellular